MNXR194258: reaction in the MetaNetX namespace

Reaction: FADH2 (MNXM1105762) + 2,4,6-trihydroxyphenylhexan-1-one (MNXM1115709) + 2 H(+) (MNXM1) + O2 (MNXM735438) + chloride (MNXM735978) = FAD (MNXM1364149) + (3-chloro-2,4,6-trihydroxyphenyl)hexan-1-one (MNXM165449) + 2 H2O (WATER)
Mass and charge balanced.
Compounds:
- FADH2 (MNXM1105762; chebi:58307), C27H33N9O15P2, charge -2, SMILES CC1=CC2=C(C=C1C)N(C[C@H](O)[C@H](O)[C@H](O)COP(=O)([O-])OP(=O)([O-])OC[C@H]1O[C@@H](N3C=NC4=C3N=CN=C4N)[C@H](O)[C@@H]1O)C1=C(N2)C(=O)NC(=O)N1
- 2,4,6-trihydroxyphenylhexan-1-one (MNXM1115709; chebi:150865), C12H16O4, charge 0, SMILES CCCCCC(=O)C1=C(O)C=C(O)C=C1O
- H(+) (MNXM1; mnx:PROTON), H, charge 1, SMILES [H+]
- O2 (MNXM735438; chebi:15379), O2, charge 0, SMILES O=O
- chloride (MNXM735978; chebi:17996), Cl, charge -1, SMILES [Cl-]
- FAD (MNXM1364149; chebi:57692), C27H33N9O15P2, charge 0, SMILES CC1=CC2=C(C=C1C)N(C[C@H](O)[C@H](O)[C@H](O)COP(=O)(O)OP(=O)(O)OC[C@H]1O[C@@H](N3C=NC4=C3N=CN=C4N)[C@H](O)[C@@H]1O)C1=NC(=O)NC(=O)C1=N2
- (3-chloro-2,4,6-trihydroxyphenyl)hexan-1-one (MNXM165449; chebi:152555), C12H14ClO4, charge -1, SMILES CCCCCC(=O)C1=C(O)C(Cl)=C([O-])C=C1O
- H2O (WATER; mnx:WATER), H2O, charge 0, SMILES [H]O[H]

The same reaction in each source database:
- Rhea 64356: 2,4,6-trihydroxyphenylhexan-1-one + FADH2 + chloride + O2 = (3-chloro-2,4,6-trihydroxyphenyl)hexan-1-one + FAD + 2 H2O + H(+)
